A KEGG module

Reaction steps:
(1) 1-Phosphatidyl-D-myo-inositol => 1-Phosphatidyl-1D-myo-inositol 4-phosphate. ATP + 1-Phosphatidyl-D-myo-inositol <=> ADP + 1-Phosphatidyl-1D-myo-inositol 4-phosphate (R03361, EC 2.7.1.67); catalysed by phosphatidylinositol 4-kinase A (PI4KA, K00888), phosphatidylinositol 4-kinase type 2 (PI4K2, K13711), phosphatidylinositol 4-kinase B (PI4KB, K19801). Genes: human PI4KA, PI4KB, PI4K2B, PI4K2A; budding yeast STT4, LSB6, PIK1; Arabidopsis ATPI4K_ALPHA, AT1G51040, PI-4KBETA2, PI-4KBETA1.
(2) 1-Phosphatidyl-1D-myo-inositol 4-phosphate => 1-Phosphatidyl-D-myo-inositol 4,5-bisphosphate. ATP + 1-Phosphatidyl-1D-myo-inositol 4-phosphate <=> ADP + 1-Phosphatidyl-D-myo-inositol 4,5-bisphosphate (R03469, EC 2.7.1.68); catalysed by 1-phosphatidylinositol-4-phosphate 5-kinase (PIP5K, K00889), phosphatidylinositol-4-phosphate 5-kinase-like protein 1 (PIP5KL1, K13712). Genes: human PIP5K1C, PIP5K1A, PIP5K1B, PIP5KL1; budding yeast MSS4; Arabidopsis PIPK11, AT1G10900, PIP5K1, AT1G60890, PIP5K2, PIP5K3, PIP5K5, PIP5K6, PIP5K9, PIP5K4, PIPK10.
(3) 1-Phosphatidyl-D-myo-inositol 4,5-bisphosphate => D-myo-Inositol 1,4,5-trisphosphate. 1-Phosphatidyl-D-myo-inositol 4,5-bisphosphate + H2O <=> D-myo-Inositol 1,4,5-trisphosphate + 1,2-Diacyl-sn-glycerol (R03435, EC 3.1.4.11); catalysed by phosphatidylinositol phospholipase C, gamma-1 (PLCG1, K01116), phosphatidylinositol phospholipase C, delta (PLCD, K05857), phosphatidylinositol phospholipase C, beta (PLCB, K05858), phosphatidylinositol phospholipase C, gamma-2 (PLCG2, K05859), phosphatidylinositol phospholipase C, epsilon (PLCE, K05860), phosphatidylinositol phospholipase C, zeta (PLCZ, K05861). Genes: human PLCG1, PLCD3, PLCD1, PLCD4, PLCB1, PLCB2, PLCB3, PLCB4, PLCG2, PLCE1, PLCZ1; budding yeast PLC1; Arabidopsis AT2G40116, PLC2, PLC9, PLC8, AT3G55940, PLC1, PLC5, PLC4.
(4) D-myo-Inositol 1,4,5-trisphosphate => 1D-myo-Inositol 1,3,4,5-tetrakisphosphate. ATP + D-myo-Inositol 1,4,5-trisphosphate <=> ADP + 1D-myo-Inositol 1,3,4,5-tetrakisphosphate (R03433, EC 2.7.1.127); catalysed by 1D-myo-inositol-triphosphate 3-kinase (ITPK, K00911). Genes: human ITPKA, ITPKB, ITPKC.

Required orthologs, block by block:
(1) phosphatidylinositol 4-kinase A (PI4KA, K00888) or phosphatidylinositol 4-kinase B (PI4KB, K19801) or phosphatidylinositol 4-kinase type 2 (PI4K2, K13711)
(2) 1-phosphatidylinositol-4-phosphate 5-kinase (PIP5K, K00889) or phosphatidylinositol-4-phosphate 5-kinase-like protein 1 (PIP5KL1, K13712)
(3) phosphatidylinositol phospholipase C, gamma-1 (PLCG1, K01116) or phosphatidylinositol phospholipase C, delta (PLCD, K05857) or phosphatidylinositol phospholipase C, beta (PLCB, K05858) or phosphatidylinositol phospholipase C, gamma-2 (PLCG2, K05859) or phosphatidylinositol phospholipase C, epsilon (PLCE, K05860) or phosphatidylinositol phospholipase C, zeta (PLCZ, K05861)
(4) 1D-myo-inositol-triphosphate 3-kinase (ITPK, K00911)

Logical definition:
(K00888,K19801,K13711) (K00889,K13712) (K01116,K05857,K05858,K05859,K05860,K05861) K00911

The module described above: Inositol phosphate metabolism, PI=> PIP2 => Ins(1,4,5)P3 => Ins(1,3,4,5)P4
KEGG module M00130
Class: Pathway modules > Carbohydrate metabolism > Other carbohydrate metabolism

Pathways:
- Inositol phosphate metabolism (map00562)
- Metabolic pathways (map01100)
